A drug

Properties:
* Type: Gene therapy product

Efficacy:
* Otoferlin production promotor

Diseases:
* Sensorineural hearing loss (molecularly confirmed biallelic variants in the OTOF gene)

Targets:
* OTOF

The drug described above: Lunsotogene parvec (USAN/INN)
KEGG drug D13347
Also called: Lunsotogene parvec-cwha; Otarmeni (TN)

Classification:
* New drug approvals in the USA [br08319.html] > Cellular and gene therapy products
* New drug approvals in the USA, Europe and Japan [br08328.html] > Approval dates by FDA, EMA and PMDA

Comment:
* Treatment of OTOF-related congenital hearing loss due to congenital auditory neuropathy

Cross-references:
* CAS: 2907748-12-1
